A KEGG ortholog group

## Reactions catalysed
- 5-Phospho-alpha-D-ribose 1-diphosphate + Paromamine <=> Diphosphate + 5''-Phosphoribosylparomamine (R11280)

## Pathways
- Neomycin, kanamycin and gentamicin biosynthesis (map00524)
- Biosynthesis of secondary metabolites (map01110)

This ortholog is phosphoribosyltransferase.
KEGG ortholog K20580
Symbol: livL, parL
EC: 2.4.2.-

## References
- Clausnitzer D et al. The oxidoreductases LivQ and NeoQ are responsible for the different 6'-modifications in the aminoglycosides lividomycin and neomycin. J Appl Microbiol 111:642-51 (2011) doi:10.1111/j.1365-2672.2011.05082.x
